Pathway: hydrogen sulfide biosynthesis
Organism: Myxococcus xanthus (strain DK1622)

Class: Sulfur metabolism

Sub-pathway: sulfite from sulfate
Step 1 of 3: Sulfate adenylyltransferase subunit 2, gene cysD (MXAN_2337), UniProt Q1D9W6, EC 2.7.7.4
  sulfate + ATP + H(+) = adenosine 5'-phosphosulfate + diphosphate [RHEA:18133]
  Evidence for the pathway: by sequence model
Step 2 of 3: Adenylyl-sulfate kinase, gene cysC (MXAN_3487), UniProt Q1D6P1, EC 2.7.1.25
  adenosine 5'-phosphosulfate + ATP = 3'-phosphoadenylyl sulfate + ADP + H(+) [RHEA:24152]
  Function: Catalyzes the synthesis of activated sulfate.
  Evidence for the pathway: by sequence model

Sub-pathway: hydrogen sulfide from sulfite (NADPH route)
Step 1 of 1: Sulfite reductase [NADPH] hemoprotein beta-component, gene cysI (MXAN_2334), UniProt Q1D9W9, EC 1.8.1.2
  hydrogen sulfide + 3 NADP(+) + 3 H2O = sulfite + 3 NADPH + 4 H(+) [RHEA:13801]
  Cofactors: siroheme, [4Fe-4S] cluster
  Function: Component of the sulfite reductase complex that catalyzes the 6-electron reduction of sulfite to sulfide. This is one of several activities required for the biosynthesis of L-cysteine from sulfate.
  Evidence for the pathway: by sequence model
